GALM (Homo sapiens): relations recorded in PathBank
Pathway Commons derived these pairs by rule from the database's reactions. Any PMIDs belong to those reactions, and may not test the pair.

GALM catalyses a step that follows the step catalysed by AGL; MGAM; SI [PMID 807575, 12753898].